Left side:
- melatonin: CHEBI:16796; formula C13H16N2O2, charge 0; SMILES COc1ccc2[nH]cc(CCNC(C)=O)c2c1
- 2-oxoglutarate [2-oxoglutarate(2−)]: CHEBI:16810; formula C5H4O5, charge -2; SMILES O=C([O-])CCC(=O)C(=O)[O-]
- O2 [dioxygen]: CHEBI:15379; formula O2, charge 0; SMILES O=O
Right side:
- 2-hydroxymelatonin: CHEBI:145792; formula C13H16N2O3, charge 0; SMILES COc1ccc2[nH]c(O)c(CCNC(C)=O)c2c1
- succinate [succinate(2−)]: CHEBI:30031; formula C4H4O4, charge -2; SMILES O=C([O-])CCC(=O)[O-]
- CO2 [carbon dioxide]: CHEBI:16526; formula CO2, charge 0; SMILES O=C=O
Reaction SMILES (left to right): COC1=C/C=C2/NC=C(CCNC(C)=O)/C2=C\1.O=C([O-])CCC(=O)C(=O)[O-].O=O>>COC1=C/C=C2/NC(O)=C(CCNC(C)=O)/C2=C\1.O=C([O-])CCC(=O)[O-].O=C=O
Status: approved, chemically balanced.

Enzymes curated in Swiss-Prot (4 proteins, 1 organisms):
- Oryza sativa subsp. japonica (Rice): 2ODD33, Homoarginine-6-hydroxylase 2-ODD-233 (Q6K332; physiological direction left-to-right; experimental; PMID:25728912); 2ODD19, 2-oxoglutarate-dependent dioxygenase 19 (Q6Z244; physiological direction left-to-right; experimental; PMID:25728912); 2ODD21, 2-oxoglutarate-dependent dioxygenase 21, chloroplastic (Q7XR83; physiological direction left-to-right; experimental; PMID:25728912); 2ODD11, 2-oxoglutarate-dependent dioxygenase 11 (Q94LP4; physiological direction left-to-right; experimental; PMID:25728912)

Literature: PMID:25728912

These participants make up RHEA:62512: melatonin + 2-oxoglutarate + O2 = 2-hydroxymelatonin + succinate + CO2
